Pathway figure: Proteins involved in the target of rapamycin (TOR) and insulin signaling
Paper: PhosphoPep—a phosphoproteome resource for systems biology research in Drosophila Kc167 cells. Bernd Bodenmiller, et al. Mol Syst Biol. 2007;3:139. PMC2063582, F3
Automatic matches of the figure's words to Homo sapiens gene names (unchecked): PTPMT1

Caption: Proteins involved in the target of rapamycin (TOR) and insulin signaling. To demonstrate the usefulness of our database, we compared the already known phosphoproteins (left) with our identified phosphoproteins (right). As can be seen, compared to the literature in which only 6 out of the 15 proteins were found to be phosphorylated, we extended the phosphorylation map to all proteins of the pathway (; ) (phosphorylation sites are depicted by the P in a red circle, the number assigns the number of distinct phosphorylation sites). The number of identified phosphorylations ranged from 1 to 20 (CHICO). Peptides with P>0.8 and a defined phosphorylation site (dCn>0.1) were considered.
